Pathway figure: Actomyosin ATPase cycle and structural features of the myosin motor domain
Paper: Unraveling a Force-Generating Allosteric Pathway of Actomyosin Communication Associated with ADP and Pi Release. Peter Franz, et al. Int J Mol Sci. 2021 Jan;22(1):104. PMC7795666, Figure 1
Automatic matches of the figure's words to Homo sapiens gene names (unchecked): AMT, WDTC1, ARMC9

Caption: The actomyosin ATPase cycle and structural features of the myosin motor domain. (a) The Lymn–Taylor four-state model and the predominant equilibrium states of the actomyosin cycle. Rigor state: strongly actin-bound state (lever arm in “down” position). Post-rigor state: actin-detached state with bound ATP (actin-binding cleft “open”). Pre-power-stroke state—weakly actin-bound state; conformational state after the recovery step with hydrolyzed ATP; lever arm in “up” position. Start-of-power-stroke state: myosin re-associates with actin (binding triggers product release and initiates the power stroke). (b) Kinetic scheme of the actomyosin ATPase reaction. Colored states illustrate nucleotide-associated conformational transitions of myosin. A: actin; M: myosin; M*, M**: fluorescence sensitive states of myosin; T: ATP; D: ADP; Pi: phosphate. Strong nucleotide and actomyosin interactions are indicated with a dot, weak interactions with a hyphen. Equilibrium constants and rate constants depending on actin are given with a prime in bold italic (e.g., K’1, k’+1), all others in italic font style (e.g., K’1, k’+1). Equilibrium constants indexed with T, D, P, and A represent the affinity of the respective nucleotide state of myosin for actin (e.g., K’DPA). (c) Structural elements and domains in the myosin-2 motor involved in coupling actin binding to force generation. X-ray crystal structure of the D. discoideum myosin-2 motor domain (PDB: 1g8x) highlighting the W-loop in red as connecting element of the W-helix (green) and the transducer (cyan) and close-up view of the W-helix/transducer region showing amino acids T647 and T648 in the W-loop interacting with surrounding residues (inset). The W-helix interacts with β-sheets strands 3 to 7 (cyan), the relay helix (orange), the helix-loop-helix motif (blue) and the two connector sequences, the strut (yellow) and loop 2 (magenta). Multiple sequence alignment of the W-helix/transducer region for different myosin isoforms highlights the conservation of the W-loop throughout myosin classes.
